Protoporphyrin-IX biosynthesis in Brucella abortus (strain 2308)

Class: Porphyrin-containing compound metabolism

Sub-pathway: coproporphyrinogen-III from 5-aminolevulinate
Step 2 of 4: Porphobilinogen deaminase, gene hemC (BAB1_1887), UniProt Q2YLM5, EC 2.5.1.61
  4 porphobilinogen + H2O = hydroxymethylbilane + 4 NH4(+) [RHEA:13185]
  Cofactors: dipyrromethane
  Function: Tetrapolymerization of the monopyrrole PBG into the hydroxymethylbilane pre-uroporphyrinogen in several discrete steps.
  Evidence for the pathway: by sequence model
Step 4 of 4: Uroporphyrinogen decarboxylase, gene hemE (BAB1_2067), UniProt Q2YR07, EC 4.1.1.37
  uroporphyrinogen III + 4 H(+) = coproporphyrinogen III + 4 CO2 [RHEA:19865]
  Location: Cytoplasm
  Evidence for the pathway: by sequence model

Sub-pathway: protoporphyrinogen-IX from coproporphyrinogen-III (O2 route)
Step 1 of 1: Oxygen-dependent coproporphyrinogen-III oxidase, gene hemF (BAB1_1566), UniProt Q2YS10, EC 1.3.3.3
  coproporphyrinogen III + O2 + 2 H(+) = protoporphyrinogen IX + 2 CO2 + 2 H2O [RHEA:18257]
  Cofactors: a divalent metal cation
  Location: Cytoplasm
  Function: Involved in the heme biosynthesis. Catalyzes the aerobic oxidative decarboxylation of propionate groups of rings A and B of coproporphyrinogen-III to yield the vinyl groups in protoporphyrinogen-IX.
  Evidence for the pathway: by sequence model
